# signal peptide peptidase-like 3
KEGG ortholog K09598
Symbol: SPPL3
EC: 3.4.23.-

Functional classification
* KEGG Orthology (KO) > Brite Hierarchies > Protein families: metabolism > Peptidases and inhibitors
* Peptidases and inhibitors > Aspartic peptidases > Family A22: presenilin family

Genes in model organisms
* Homo sapiens (human): SPPL3
* Mus musculus (house mouse): Sppl3
* Drosophila melanogaster (fruit fly): SppL
* Arabidopsis thaliana (thale cress): SPPL1
* Rattus norvegicus (rat): Sppl3
* Danio rerio (zebrafish): sppl3
* Oryza sativa japonica (Japanese rice): OsJ_31401

Cross-references
* GO: 0042500
* TC: 1.A.54.3.3

References
* Grigorenko AP et al. Novel class of polytopic proteins with domains associated with putative protease activity. Biochemistry (Mosc) 67:826-35 (2002) doi:10.1023/a:1016365227942
